Hspa12a, Pkm mouse PMID:30455376
Organism: Mus musculus
Type: Gene Ontology causal activity model

Activities in causal order:
1. activity of Hspa12a [PMID 30455376]
   is causally upstream of or within step 2 (inflammatory response) [PMID 30455376]

2. inflammatory response
   occurs in: liver [PMID 30455376]

3. activity of Hspa12a [PMID 30455376]
   is causally upstream of or within liver development [PMID 30455376]

4. activity of Hspa12a [PMID 30455376]
   is causally upstream of or within step 5 (macrophage activation) [PMID 30455376]

5. macrophage activation
   occurs in: liver [PMID 30455376]

6. activity of Hspa12a [PMID 30455376]
   is causally upstream of or within step 7 (import into nucleus) [PMID 30455376]

7. import into nucleus
   occurs in: macrophage [PMID 30455376]

8. activity of Hspa12a [PMID 30455376]
   is causally upstream of or within step 9 (cytokine production) [PMID 30455376]

9. cytokine production
   occurs in: macrophage [PMID 30455376]

10. protein binding, enabled by Pkm [PMID 30455376]

11. protein binding, enabled by Hspa12a [PMID 30455376]

Gene products: Hspa12a, Pkm